ZNF516 (Homo sapiens): relations recorded in Comparative Toxicogenomics Database

ZNF516 is affected by Aflatoxin B2 alpha [PMID 30157460]; Arsenic [PMID 25304211]; Arsenic Trioxide [PMID 20458559]; FR900359 [PMID 37730182]; Lactic Acid [PMID 30851411]; S-(1,2-dichlorovinyl)-L-cysteine [PMID 35811015]; benzo[a]pyrene [PMID 26238291, 27901495, 30157460]; caffeine [PMID 35688186]; copper(II) sulfate [PMID 19549813]; cyclosporin A [PMID 25562108]; dicrotophos [PMID 28302478]; doxorubicin [PMID 29803840]; leflunomide [PMID 28988120]; lipopolysaccharide [PMID 35811015]; methylarsonous acid [PMID 24625837]; ozone [PMID 35430440]; potassium chromate [PMID 22714537]; sodium arsenite [PMID 28589171]; trichostatin A [PMID 24935251]; urethane [PMID 28818685]; valproic acid [PMID 24935251, 29154799].